# YtrA regulon

Organism: Listeria welshimeri serovar 6b str. SLCC5334
Source: RegPrecise 3
Regulator type: Transcription factor
Size: 3 genes in 1 operons
Method: comparative genomics reconstruction; positions are relative to the first gene's start codon

Regulated operons:
Operon ytrA-ytrB-ytrC
  Site: CAGTGTACTATTGTAACTAGTACAATT at -60 (score 7)
  ytrA (lwe2258): Transcriptional regulator, GntR family
  ytrB (lwe2257): ABC transporter, ATP-binding protein
  ytrC (lwe2256): ABC transporter permease protein

Biological process: Multidrug resistance; Multidrug efflux
Regulator family: GntR/Others
Regulator locus tag: lwe2258
Regulog: YtrA - Listeriaceae
